Curated chemical-gene interactions, Comparative Toxicogenomics Database (part 5 of 24)
Organism: Homo sapiens

- [NOG protein co-treated with the compound co-treated with dorsomorphin co-treated with 4-(5-benzo(1,3)dioxol-5-yl-4-pyridin-2-yl-1H-imidazol-2-yl)benzamide] results in increased expression of CDH6 mRNA (PMID 27188386)
- [NOG protein co-treated with the compound co-treated with dorsomorphin co-treated with 4-(5-benzo(1,3)dioxol-5-yl-4-pyridin-2-yl-1H-imidazol-2-yl)benzamide] results in increased expression of CDH8 mRNA (PMID 27188386)
- [NOG protein co-treated with the compound co-treated with dorsomorphin co-treated with 4-(5-benzo(1,3)dioxol-5-yl-4-pyridin-2-yl-1H-imidazol-2-yl)benzamide] results in decreased expression of CDHR1 mRNA (PMID 27188386)
- [NOG protein co-treated with the compound co-treated with dorsomorphin co-treated with 4-(5-benzo(1,3)dioxol-5-yl-4-pyridin-2-yl-1H-imidazol-2-yl)benzamide] results in decreased expression of CDK19 mRNA (PMID 27188386)
- [NOG protein co-treated with the compound co-treated with dorsomorphin co-treated with 4-(5-benzo(1,3)dioxol-5-yl-4-pyridin-2-yl-1H-imidazol-2-yl)benzamide] results in decreased expression of CDK5R1 mRNA (PMID 27188386)
- [NOG protein co-treated with the compound co-treated with dorsomorphin co-treated with 4-(5-benzo(1,3)dioxol-5-yl-4-pyridin-2-yl-1H-imidazol-2-yl)benzamide] results in increased expression of CDK6 mRNA (PMID 27188386)
- [NOG protein co-treated with the compound co-treated with dorsomorphin co-treated with 4-(5-benzo(1,3)dioxol-5-yl-4-pyridin-2-yl-1H-imidazol-2-yl)benzamide] results in decreased expression of CDK8 mRNA (PMID 27188386)
- [NOG protein co-treated with the compound co-treated with dorsomorphin co-treated with 4-(5-benzo(1,3)dioxol-5-yl-4-pyridin-2-yl-1H-imidazol-2-yl)benzamide] results in decreased expression of CDKL1 mRNA (PMID 27188386)
- [NOG protein co-treated with the compound co-treated with dorsomorphin co-treated with 4-(5-benzo(1,3)dioxol-5-yl-4-pyridin-2-yl-1H-imidazol-2-yl)benzamide] results in increased expression of CDKN1A mRNA (PMID 27188386)
- [NOG protein co-treated with the compound co-treated with dorsomorphin co-treated with 4-(5-benzo(1,3)dioxol-5-yl-4-pyridin-2-yl-1H-imidazol-2-yl)benzamide] results in increased expression of CDKN2A mRNA (PMID 27188386)
- [NOG protein co-treated with the compound co-treated with dorsomorphin co-treated with 4-(5-benzo(1,3)dioxol-5-yl-4-pyridin-2-yl-1H-imidazol-2-yl)benzamide] results in increased expression of CDKN2B mRNA (PMID 27188386)
- [NOG protein co-treated with the compound co-treated with dorsomorphin co-treated with 4-(5-benzo(1,3)dioxol-5-yl-4-pyridin-2-yl-1H-imidazol-2-yl)benzamide] results in increased expression of CDKN2D mRNA (PMID 27188386)
- [NOG protein co-treated with the compound co-treated with dorsomorphin co-treated with 4-(5-benzo(1,3)dioxol-5-yl-4-pyridin-2-yl-1H-imidazol-2-yl)benzamide] results in increased expression of CDON mRNA (PMID 27188386)
- [NOG protein co-treated with the compound co-treated with dorsomorphin co-treated with 4-(5-benzo(1,3)dioxol-5-yl-4-pyridin-2-yl-1H-imidazol-2-yl)benzamide] results in increased expression of CDS1 mRNA (PMID 27188386)
- [NOG protein co-treated with the compound co-treated with dorsomorphin co-treated with 4-(5-benzo(1,3)dioxol-5-yl-4-pyridin-2-yl-1H-imidazol-2-yl)benzamide] results in decreased expression of CDT1 mRNA (PMID 27188386)
- [NOG protein co-treated with the compound co-treated with dorsomorphin co-treated with 4-(5-benzo(1,3)dioxol-5-yl-4-pyridin-2-yl-1H-imidazol-2-yl)benzamide] results in increased expression of CEBPB mRNA (PMID 27188386)
- [NOG protein co-treated with the compound co-treated with dorsomorphin co-treated with 4-(5-benzo(1,3)dioxol-5-yl-4-pyridin-2-yl-1H-imidazol-2-yl)benzamide] results in increased expression of CEBPD mRNA (PMID 27188386)
- [NOG protein co-treated with the compound co-treated with dorsomorphin co-treated with 4-(5-benzo(1,3)dioxol-5-yl-4-pyridin-2-yl-1H-imidazol-2-yl)benzamide] results in decreased expression of CECR2 mRNA (PMID 27188386)
- [NOG protein co-treated with the compound co-treated with dorsomorphin co-treated with 4-(5-benzo(1,3)dioxol-5-yl-4-pyridin-2-yl-1H-imidazol-2-yl)benzamide] results in increased expression of CEL mRNA (PMID 27188386)
- [NOG protein co-treated with the compound co-treated with dorsomorphin co-treated with 4-(5-benzo(1,3)dioxol-5-yl-4-pyridin-2-yl-1H-imidazol-2-yl)benzamide] results in decreased expression of CELF5 mRNA (PMID 27188386)
- [NOG protein co-treated with the compound co-treated with dorsomorphin co-treated with 4-(5-benzo(1,3)dioxol-5-yl-4-pyridin-2-yl-1H-imidazol-2-yl)benzamide] results in decreased expression of CELSR2 mRNA (PMID 27188386)
- [NOG protein co-treated with the compound co-treated with dorsomorphin co-treated with 4-(5-benzo(1,3)dioxol-5-yl-4-pyridin-2-yl-1H-imidazol-2-yl)benzamide] results in decreased expression of CELSR3 mRNA (PMID 27188386)
- [NOG protein co-treated with the compound co-treated with dorsomorphin co-treated with 4-(5-benzo(1,3)dioxol-5-yl-4-pyridin-2-yl-1H-imidazol-2-yl)benzamide] results in decreased expression of CEMIP2 mRNA (PMID 27188386)
- [NOG protein co-treated with the compound co-treated with dorsomorphin co-treated with 4-(5-benzo(1,3)dioxol-5-yl-4-pyridin-2-yl-1H-imidazol-2-yl)benzamide] results in increased expression of CENATAC mRNA (PMID 27188386)
- [NOG protein co-treated with the compound co-treated with dorsomorphin co-treated with 4-(5-benzo(1,3)dioxol-5-yl-4-pyridin-2-yl-1H-imidazol-2-yl)benzamide] results in decreased expression of CENPA mRNA (PMID 27188386)
- [NOG protein co-treated with the compound co-treated with dorsomorphin co-treated with 4-(5-benzo(1,3)dioxol-5-yl-4-pyridin-2-yl-1H-imidazol-2-yl)benzamide] results in decreased expression of CENPF mRNA (PMID 27188386)
- [NOG protein co-treated with the compound co-treated with dorsomorphin co-treated with 4-(5-benzo(1,3)dioxol-5-yl-4-pyridin-2-yl-1H-imidazol-2-yl)benzamide] results in decreased expression of CENPH mRNA (PMID 27188386)
- [NOG protein co-treated with the compound co-treated with dorsomorphin co-treated with 4-(5-benzo(1,3)dioxol-5-yl-4-pyridin-2-yl-1H-imidazol-2-yl)benzamide] results in decreased expression of CENPV mRNA (PMID 27188386)
- [NOG protein co-treated with the compound co-treated with dorsomorphin co-treated with 4-(5-benzo(1,3)dioxol-5-yl-4-pyridin-2-yl-1H-imidazol-2-yl)benzamide] results in decreased expression of CEP57L1 mRNA (PMID 27188386)
- [NOG protein co-treated with the compound co-treated with dorsomorphin co-treated with 4-(5-benzo(1,3)dioxol-5-yl-4-pyridin-2-yl-1H-imidazol-2-yl)benzamide] results in decreased expression of CEP70 mRNA (PMID 27188386)
- [NOG protein co-treated with the compound co-treated with dorsomorphin co-treated with 4-(5-benzo(1,3)dioxol-5-yl-4-pyridin-2-yl-1H-imidazol-2-yl)benzamide] results in decreased expression of CEP83 mRNA (PMID 27188386)
- [NOG protein co-treated with the compound co-treated with dorsomorphin co-treated with 4-(5-benzo(1,3)dioxol-5-yl-4-pyridin-2-yl-1H-imidazol-2-yl)benzamide] results in increased expression of CEP85L mRNA (PMID 27188386)
- [NOG protein co-treated with the compound co-treated with dorsomorphin co-treated with 4-(5-benzo(1,3)dioxol-5-yl-4-pyridin-2-yl-1H-imidazol-2-yl)benzamide] results in decreased expression of CFAP20DC mRNA (PMID 27188386)
- [NOG protein co-treated with the compound co-treated with dorsomorphin co-treated with 4-(5-benzo(1,3)dioxol-5-yl-4-pyridin-2-yl-1H-imidazol-2-yl)benzamide] results in decreased expression of CFAP210 mRNA (PMID 27188386)
- [NOG protein co-treated with the compound co-treated with dorsomorphin co-treated with 4-(5-benzo(1,3)dioxol-5-yl-4-pyridin-2-yl-1H-imidazol-2-yl)benzamide] results in decreased expression of CFAP263 mRNA (PMID 27188386)
- [NOG protein co-treated with the compound co-treated with dorsomorphin co-treated with 4-(5-benzo(1,3)dioxol-5-yl-4-pyridin-2-yl-1H-imidazol-2-yl)benzamide] results in decreased expression of CFAP300 mRNA (PMID 27188386)
- [NOG protein co-treated with the compound co-treated with dorsomorphin co-treated with 4-(5-benzo(1,3)dioxol-5-yl-4-pyridin-2-yl-1H-imidazol-2-yl)benzamide] results in decreased expression of CFAP73 mRNA (PMID 27188386)
- [NOG protein co-treated with the compound co-treated with dorsomorphin co-treated with 4-(5-benzo(1,3)dioxol-5-yl-4-pyridin-2-yl-1H-imidazol-2-yl)benzamide] results in decreased expression of CFAP91 mRNA (PMID 27188386)
- [NOG protein co-treated with the compound co-treated with dorsomorphin co-treated with 4-(5-benzo(1,3)dioxol-5-yl-4-pyridin-2-yl-1H-imidazol-2-yl)benzamide] results in decreased expression of CFAP96 mRNA (PMID 27188386)
- [NOG protein co-treated with the compound co-treated with dorsomorphin co-treated with 4-(5-benzo(1,3)dioxol-5-yl-4-pyridin-2-yl-1H-imidazol-2-yl)benzamide] results in decreased expression of CFAP97 mRNA (PMID 27188386)
- [NOG protein co-treated with the compound co-treated with dorsomorphin co-treated with 4-(5-benzo(1,3)dioxol-5-yl-4-pyridin-2-yl-1H-imidazol-2-yl)benzamide] results in increased expression of CFTR mRNA (PMID 27188386)
- [NOG protein co-treated with the compound co-treated with dorsomorphin co-treated with 4-(5-benzo(1,3)dioxol-5-yl-4-pyridin-2-yl-1H-imidazol-2-yl)benzamide] results in increased expression of CGA mRNA (PMID 27188386)
- [NOG protein co-treated with the compound co-treated with dorsomorphin co-treated with 4-(5-benzo(1,3)dioxol-5-yl-4-pyridin-2-yl-1H-imidazol-2-yl)benzamide] results in increased expression of CGN mRNA (PMID 27188386)
- [NOG protein co-treated with the compound co-treated with dorsomorphin co-treated with 4-(5-benzo(1,3)dioxol-5-yl-4-pyridin-2-yl-1H-imidazol-2-yl)benzamide] results in increased expression of CHAC1 mRNA (PMID 27188386)
- [NOG protein co-treated with the compound co-treated with dorsomorphin co-treated with 4-(5-benzo(1,3)dioxol-5-yl-4-pyridin-2-yl-1H-imidazol-2-yl)benzamide] results in decreased expression of CHD2 mRNA (PMID 27188386)
- [NOG protein co-treated with the compound co-treated with dorsomorphin co-treated with 4-(5-benzo(1,3)dioxol-5-yl-4-pyridin-2-yl-1H-imidazol-2-yl)benzamide] results in increased expression of CHGA mRNA (PMID 27188386)
- [NOG protein co-treated with the compound co-treated with dorsomorphin co-treated with 4-(5-benzo(1,3)dioxol-5-yl-4-pyridin-2-yl-1H-imidazol-2-yl)benzamide] results in increased expression of CHKA mRNA (PMID 27188386)
- [NOG protein co-treated with the compound co-treated with dorsomorphin co-treated with 4-(5-benzo(1,3)dioxol-5-yl-4-pyridin-2-yl-1H-imidazol-2-yl)benzamide] results in increased expression of CHL1-AS2 mRNA (PMID 27188386)
- [NOG protein co-treated with the compound co-treated with dorsomorphin co-treated with 4-(5-benzo(1,3)dioxol-5-yl-4-pyridin-2-yl-1H-imidazol-2-yl)benzamide] results in increased expression of CHM mRNA (PMID 27188386)
- [NOG protein co-treated with the compound co-treated with dorsomorphin co-treated with 4-(5-benzo(1,3)dioxol-5-yl-4-pyridin-2-yl-1H-imidazol-2-yl)benzamide] results in increased expression of CHMP1B mRNA (PMID 27188386)
- [NOG protein co-treated with the compound co-treated with dorsomorphin co-treated with 4-(5-benzo(1,3)dioxol-5-yl-4-pyridin-2-yl-1H-imidazol-2-yl)benzamide] results in increased expression of CHMP3 mRNA (PMID 27188386)
- [NOG protein co-treated with the compound co-treated with dorsomorphin co-treated with 4-(5-benzo(1,3)dioxol-5-yl-4-pyridin-2-yl-1H-imidazol-2-yl)benzamide] results in increased expression of CHMP4C mRNA (PMID 27188386)
- [NOG protein co-treated with the compound co-treated with dorsomorphin co-treated with 4-(5-benzo(1,3)dioxol-5-yl-4-pyridin-2-yl-1H-imidazol-2-yl)benzamide] results in decreased expression of CHN1 mRNA (PMID 27188386)
- [NOG protein co-treated with the compound co-treated with dorsomorphin co-treated with 4-(5-benzo(1,3)dioxol-5-yl-4-pyridin-2-yl-1H-imidazol-2-yl)benzamide] results in increased expression of CHN2 mRNA (PMID 27188386)
- [NOG protein co-treated with the compound co-treated with dorsomorphin co-treated with 4-(5-benzo(1,3)dioxol-5-yl-4-pyridin-2-yl-1H-imidazol-2-yl)benzamide] results in decreased expression of CHRDL1 mRNA (PMID 27188386)
- [NOG protein co-treated with the compound co-treated with dorsomorphin co-treated with 4-(5-benzo(1,3)dioxol-5-yl-4-pyridin-2-yl-1H-imidazol-2-yl)benzamide] results in decreased expression of CHRNA3 mRNA (PMID 27188386)
- [NOG protein co-treated with the compound co-treated with dorsomorphin co-treated with 4-(5-benzo(1,3)dioxol-5-yl-4-pyridin-2-yl-1H-imidazol-2-yl)benzamide] results in decreased expression of CHRNA5 mRNA (PMID 27188386)
- [NOG protein co-treated with the compound co-treated with dorsomorphin co-treated with 4-(5-benzo(1,3)dioxol-5-yl-4-pyridin-2-yl-1H-imidazol-2-yl)benzamide] results in increased expression of CHST15 mRNA (PMID 27188386)
- [NOG protein co-treated with the compound co-treated with dorsomorphin co-treated with 4-(5-benzo(1,3)dioxol-5-yl-4-pyridin-2-yl-1H-imidazol-2-yl)benzamide] results in decreased expression of CHST6 mRNA (PMID 27188386)
- [NOG protein co-treated with the compound co-treated with dorsomorphin co-treated with 4-(5-benzo(1,3)dioxol-5-yl-4-pyridin-2-yl-1H-imidazol-2-yl)benzamide] results in increased expression of CHST9 mRNA (PMID 27188386)
- [NOG protein co-treated with the compound co-treated with dorsomorphin co-treated with 4-(5-benzo(1,3)dioxol-5-yl-4-pyridin-2-yl-1H-imidazol-2-yl)benzamide] results in decreased expression of CILP2 mRNA (PMID 27188386)
- [NOG protein co-treated with the compound co-treated with dorsomorphin co-treated with 4-(5-benzo(1,3)dioxol-5-yl-4-pyridin-2-yl-1H-imidazol-2-yl)benzamide] results in decreased expression of CIMAP1B mRNA (PMID 27188386)
- [NOG protein co-treated with the compound co-treated with dorsomorphin co-treated with 4-(5-benzo(1,3)dioxol-5-yl-4-pyridin-2-yl-1H-imidazol-2-yl)benzamide] results in increased expression of CIMAP3 mRNA (PMID 27188386)
- [NOG protein co-treated with the compound co-treated with dorsomorphin co-treated with 4-(5-benzo(1,3)dioxol-5-yl-4-pyridin-2-yl-1H-imidazol-2-yl)benzamide] results in decreased expression of CIT mRNA (PMID 27188386)
- [NOG protein co-treated with the compound co-treated with dorsomorphin co-treated with 4-(5-benzo(1,3)dioxol-5-yl-4-pyridin-2-yl-1H-imidazol-2-yl)benzamide] results in decreased expression of CKAP2 mRNA (PMID 27188386)
- [NOG protein co-treated with the compound co-treated with dorsomorphin co-treated with 4-(5-benzo(1,3)dioxol-5-yl-4-pyridin-2-yl-1H-imidazol-2-yl)benzamide] results in decreased expression of CKMT2-AS1 mRNA (PMID 27188386)
- [NOG protein co-treated with the compound co-treated with dorsomorphin co-treated with 4-(5-benzo(1,3)dioxol-5-yl-4-pyridin-2-yl-1H-imidazol-2-yl)benzamide] results in decreased expression of CLASP2 mRNA (PMID 27188386)
- [NOG protein co-treated with the compound co-treated with dorsomorphin co-treated with 4-(5-benzo(1,3)dioxol-5-yl-4-pyridin-2-yl-1H-imidazol-2-yl)benzamide] results in increased expression of CLDN1 mRNA (PMID 27188386)
- [NOG protein co-treated with the compound co-treated with dorsomorphin co-treated with 4-(5-benzo(1,3)dioxol-5-yl-4-pyridin-2-yl-1H-imidazol-2-yl)benzamide] results in increased expression of CLDN11 mRNA (PMID 27188386)
- [NOG protein co-treated with the compound co-treated with dorsomorphin co-treated with 4-(5-benzo(1,3)dioxol-5-yl-4-pyridin-2-yl-1H-imidazol-2-yl)benzamide] results in increased expression of CLDN18 mRNA (PMID 27188386)
- [NOG protein co-treated with the compound co-treated with dorsomorphin co-treated with 4-(5-benzo(1,3)dioxol-5-yl-4-pyridin-2-yl-1H-imidazol-2-yl)benzamide] results in increased expression of CLDN23 mRNA (PMID 27188386)
- [NOG protein co-treated with the compound co-treated with dorsomorphin co-treated with 4-(5-benzo(1,3)dioxol-5-yl-4-pyridin-2-yl-1H-imidazol-2-yl)benzamide] results in increased expression of CLDN4 mRNA (PMID 27188386)
- [NOG protein co-treated with the compound co-treated with dorsomorphin co-treated with 4-(5-benzo(1,3)dioxol-5-yl-4-pyridin-2-yl-1H-imidazol-2-yl)benzamide] results in increased expression of CLDN6 mRNA (PMID 27188386)
- [NOG protein co-treated with the compound co-treated with dorsomorphin co-treated with 4-(5-benzo(1,3)dioxol-5-yl-4-pyridin-2-yl-1H-imidazol-2-yl)benzamide] results in increased expression of CLDN7 mRNA (PMID 27188386)
- [NOG protein co-treated with the compound co-treated with dorsomorphin co-treated with 4-(5-benzo(1,3)dioxol-5-yl-4-pyridin-2-yl-1H-imidazol-2-yl)benzamide] results in decreased expression of CLGN mRNA (PMID 27188386)
- [NOG protein co-treated with the compound co-treated with dorsomorphin co-treated with 4-(5-benzo(1,3)dioxol-5-yl-4-pyridin-2-yl-1H-imidazol-2-yl)benzamide] results in increased expression of CLIC6 mRNA (PMID 27188386)
- [NOG protein co-treated with the compound co-treated with dorsomorphin co-treated with 4-(5-benzo(1,3)dioxol-5-yl-4-pyridin-2-yl-1H-imidazol-2-yl)benzamide] results in increased expression of CLIP4 mRNA (PMID 27188386)
- [NOG protein co-treated with the compound co-treated with dorsomorphin co-treated with 4-(5-benzo(1,3)dioxol-5-yl-4-pyridin-2-yl-1H-imidazol-2-yl)benzamide] results in decreased expression of CLMN mRNA (PMID 27188386)
- [NOG protein co-treated with the compound co-treated with dorsomorphin co-treated with 4-(5-benzo(1,3)dioxol-5-yl-4-pyridin-2-yl-1H-imidazol-2-yl)benzamide] results in increased expression of CLN3 mRNA (PMID 27188386)
- [NOG protein co-treated with the compound co-treated with dorsomorphin co-treated with 4-(5-benzo(1,3)dioxol-5-yl-4-pyridin-2-yl-1H-imidazol-2-yl)benzamide] results in increased expression of CLN5 mRNA (PMID 27188386)
- [NOG protein co-treated with the compound co-treated with dorsomorphin co-treated with 4-(5-benzo(1,3)dioxol-5-yl-4-pyridin-2-yl-1H-imidazol-2-yl)benzamide] results in increased expression of CLN8 mRNA (PMID 27188386)
- [NOG protein co-treated with the compound co-treated with dorsomorphin co-treated with 4-(5-benzo(1,3)dioxol-5-yl-4-pyridin-2-yl-1H-imidazol-2-yl)benzamide] results in decreased expression of CLP1 mRNA (PMID 27188386)
- [NOG protein co-treated with the compound co-treated with dorsomorphin co-treated with 4-(5-benzo(1,3)dioxol-5-yl-4-pyridin-2-yl-1H-imidazol-2-yl)benzamide] results in increased expression of CLSTN2 mRNA (PMID 27188386)
- [NOG protein co-treated with the compound co-treated with dorsomorphin co-treated with 4-(5-benzo(1,3)dioxol-5-yl-4-pyridin-2-yl-1H-imidazol-2-yl)benzamide] results in increased expression of CLTRN mRNA (PMID 27188386)
- [NOG protein co-treated with the compound co-treated with dorsomorphin co-treated with 4-(5-benzo(1,3)dioxol-5-yl-4-pyridin-2-yl-1H-imidazol-2-yl)benzamide] results in increased expression of CLU mRNA (PMID 27188386)
- [NOG protein co-treated with the compound co-treated with dorsomorphin co-treated with 4-(5-benzo(1,3)dioxol-5-yl-4-pyridin-2-yl-1H-imidazol-2-yl)benzamide] results in decreased expression of CLYBL mRNA (PMID 27188386)
- [NOG protein co-treated with the compound co-treated with dorsomorphin co-treated with 4-(5-benzo(1,3)dioxol-5-yl-4-pyridin-2-yl-1H-imidazol-2-yl)benzamide] results in decreased expression of CMTM5 mRNA (PMID 27188386)
- [NOG protein co-treated with the compound co-treated with dorsomorphin co-treated with 4-(5-benzo(1,3)dioxol-5-yl-4-pyridin-2-yl-1H-imidazol-2-yl)benzamide] results in decreased expression of CNBD2 mRNA (PMID 27188386)
- [NOG protein co-treated with the compound co-treated with dorsomorphin co-treated with 4-(5-benzo(1,3)dioxol-5-yl-4-pyridin-2-yl-1H-imidazol-2-yl)benzamide] results in decreased expression of CNFN mRNA (PMID 27188386)
- [NOG protein co-treated with the compound co-treated with dorsomorphin co-treated with 4-(5-benzo(1,3)dioxol-5-yl-4-pyridin-2-yl-1H-imidazol-2-yl)benzamide] results in decreased expression of CNKSR2 mRNA (PMID 27188386)
- [NOG protein co-treated with the compound co-treated with dorsomorphin co-treated with 4-(5-benzo(1,3)dioxol-5-yl-4-pyridin-2-yl-1H-imidazol-2-yl)benzamide] results in decreased expression of CNMD mRNA (PMID 27188386)
- [NOG protein co-treated with the compound co-treated with dorsomorphin co-treated with 4-(5-benzo(1,3)dioxol-5-yl-4-pyridin-2-yl-1H-imidazol-2-yl)benzamide] results in decreased expression of CNOT4 mRNA (PMID 27188386)
- [NOG protein co-treated with the compound co-treated with dorsomorphin co-treated with 4-(5-benzo(1,3)dioxol-5-yl-4-pyridin-2-yl-1H-imidazol-2-yl)benzamide] results in decreased expression of CNPY3 mRNA (PMID 27188386)
- [NOG protein co-treated with the compound co-treated with dorsomorphin co-treated with 4-(5-benzo(1,3)dioxol-5-yl-4-pyridin-2-yl-1H-imidazol-2-yl)benzamide] results in increased expression of CNR1 mRNA (PMID 27188386)
- [NOG protein co-treated with the compound co-treated with dorsomorphin co-treated with 4-(5-benzo(1,3)dioxol-5-yl-4-pyridin-2-yl-1H-imidazol-2-yl)benzamide] results in decreased expression of CNRIP1 mRNA (PMID 27188386)
- [NOG protein co-treated with the compound co-treated with dorsomorphin co-treated with 4-(5-benzo(1,3)dioxol-5-yl-4-pyridin-2-yl-1H-imidazol-2-yl)benzamide] results in decreased expression of CNST mRNA (PMID 27188386)
- [NOG protein co-treated with the compound co-treated with dorsomorphin co-treated with 4-(5-benzo(1,3)dioxol-5-yl-4-pyridin-2-yl-1H-imidazol-2-yl)benzamide] results in decreased expression of CNTLN mRNA (PMID 27188386)
- [NOG protein co-treated with the compound co-treated with dorsomorphin co-treated with 4-(5-benzo(1,3)dioxol-5-yl-4-pyridin-2-yl-1H-imidazol-2-yl)benzamide] results in decreased expression of CNTN2 mRNA (PMID 27188386)
- [NOG protein co-treated with the compound co-treated with dorsomorphin co-treated with 4-(5-benzo(1,3)dioxol-5-yl-4-pyridin-2-yl-1H-imidazol-2-yl)benzamide] results in increased expression of CNTN6 mRNA (PMID 27188386)
- [NOG protein co-treated with the compound co-treated with dorsomorphin co-treated with 4-(5-benzo(1,3)dioxol-5-yl-4-pyridin-2-yl-1H-imidazol-2-yl)benzamide] results in decreased expression of CNTNAP3 mRNA (PMID 27188386)
- [NOG protein co-treated with the compound co-treated with dorsomorphin co-treated with 4-(5-benzo(1,3)dioxol-5-yl-4-pyridin-2-yl-1H-imidazol-2-yl)benzamide] results in increased expression of CNTNAP3 mRNA (PMID 27188386)
- [NOG protein co-treated with the compound co-treated with dorsomorphin co-treated with 4-(5-benzo(1,3)dioxol-5-yl-4-pyridin-2-yl-1H-imidazol-2-yl)benzamide] results in increased expression of CNTNAP3B mRNA (PMID 27188386)
- [NOG protein co-treated with the compound co-treated with dorsomorphin co-treated with 4-(5-benzo(1,3)dioxol-5-yl-4-pyridin-2-yl-1H-imidazol-2-yl)benzamide] results in decreased expression of CNTNAP3P2 mRNA (PMID 27188386)
- [NOG protein co-treated with the compound co-treated with dorsomorphin co-treated with 4-(5-benzo(1,3)dioxol-5-yl-4-pyridin-2-yl-1H-imidazol-2-yl)benzamide] results in decreased expression of CNTRL mRNA (PMID 27188386)
- [NOG protein co-treated with the compound co-treated with dorsomorphin co-treated with 4-(5-benzo(1,3)dioxol-5-yl-4-pyridin-2-yl-1H-imidazol-2-yl)benzamide] results in increased expression of COA1 mRNA (PMID 27188386)
- [NOG protein co-treated with the compound co-treated with dorsomorphin co-treated with 4-(5-benzo(1,3)dioxol-5-yl-4-pyridin-2-yl-1H-imidazol-2-yl)benzamide] results in increased expression of COBLL1 mRNA (PMID 27188386)
- [NOG protein co-treated with the compound co-treated with dorsomorphin co-treated with 4-(5-benzo(1,3)dioxol-5-yl-4-pyridin-2-yl-1H-imidazol-2-yl)benzamide] results in decreased expression of COCH mRNA (PMID 27188386)
- [NOG protein co-treated with the compound co-treated with dorsomorphin co-treated with 4-(5-benzo(1,3)dioxol-5-yl-4-pyridin-2-yl-1H-imidazol-2-yl)benzamide] results in increased expression of COL11A1 mRNA (PMID 27188386)
- [NOG protein co-treated with the compound co-treated with dorsomorphin co-treated with 4-(5-benzo(1,3)dioxol-5-yl-4-pyridin-2-yl-1H-imidazol-2-yl)benzamide] results in increased expression of COL12A1 mRNA (PMID 27188386)
- [NOG protein co-treated with the compound co-treated with dorsomorphin co-treated with 4-(5-benzo(1,3)dioxol-5-yl-4-pyridin-2-yl-1H-imidazol-2-yl)benzamide] results in decreased expression of COL13A1 mRNA (PMID 27188386)
- [NOG protein co-treated with the compound co-treated with dorsomorphin co-treated with 4-(5-benzo(1,3)dioxol-5-yl-4-pyridin-2-yl-1H-imidazol-2-yl)benzamide] results in increased expression of COL18A1 mRNA (PMID 27188386)
- [NOG protein co-treated with the compound co-treated with dorsomorphin co-treated with 4-(5-benzo(1,3)dioxol-5-yl-4-pyridin-2-yl-1H-imidazol-2-yl)benzamide] results in increased expression of COL1A1 mRNA (PMID 27188386)
- [NOG protein co-treated with the compound co-treated with dorsomorphin co-treated with 4-(5-benzo(1,3)dioxol-5-yl-4-pyridin-2-yl-1H-imidazol-2-yl)benzamide] results in increased expression of COL1A2 mRNA (PMID 27188386)
- [NOG protein co-treated with the compound co-treated with dorsomorphin co-treated with 4-(5-benzo(1,3)dioxol-5-yl-4-pyridin-2-yl-1H-imidazol-2-yl)benzamide] results in increased expression of COL21A1 mRNA (PMID 27188386)
- [NOG protein co-treated with the compound co-treated with dorsomorphin co-treated with 4-(5-benzo(1,3)dioxol-5-yl-4-pyridin-2-yl-1H-imidazol-2-yl)benzamide] results in increased expression of COL2A1 mRNA (PMID 27188386)
- [NOG protein co-treated with the compound co-treated with dorsomorphin co-treated with 4-(5-benzo(1,3)dioxol-5-yl-4-pyridin-2-yl-1H-imidazol-2-yl)benzamide] results in increased expression of COL3A1 mRNA (PMID 27188386)
- [NOG protein co-treated with the compound co-treated with dorsomorphin co-treated with 4-(5-benzo(1,3)dioxol-5-yl-4-pyridin-2-yl-1H-imidazol-2-yl)benzamide] results in increased expression of COL4A1 mRNA (PMID 27188386)
- [NOG protein co-treated with the compound co-treated with dorsomorphin co-treated with 4-(5-benzo(1,3)dioxol-5-yl-4-pyridin-2-yl-1H-imidazol-2-yl)benzamide] results in increased expression of COL5A2 mRNA (PMID 27188386)
- [NOG protein co-treated with the compound co-treated with dorsomorphin co-treated with 4-(5-benzo(1,3)dioxol-5-yl-4-pyridin-2-yl-1H-imidazol-2-yl)benzamide] results in increased expression of COL6A3 mRNA (PMID 27188386)
- [NOG protein co-treated with the compound co-treated with dorsomorphin co-treated with 4-(5-benzo(1,3)dioxol-5-yl-4-pyridin-2-yl-1H-imidazol-2-yl)benzamide] results in increased expression of COL7A1 mRNA (PMID 27188386)
- [NOG protein co-treated with the compound co-treated with dorsomorphin co-treated with 4-(5-benzo(1,3)dioxol-5-yl-4-pyridin-2-yl-1H-imidazol-2-yl)benzamide] results in increased expression of COL8A1 mRNA (PMID 27188386)
- [NOG protein co-treated with the compound co-treated with dorsomorphin co-treated with 4-(5-benzo(1,3)dioxol-5-yl-4-pyridin-2-yl-1H-imidazol-2-yl)benzamide] results in decreased expression of COL9A1 mRNA (PMID 27188386)
- [NOG protein co-treated with the compound co-treated with dorsomorphin co-treated with 4-(5-benzo(1,3)dioxol-5-yl-4-pyridin-2-yl-1H-imidazol-2-yl)benzamide] results in increased expression of COLEC12 mRNA (PMID 27188386)
- [NOG protein co-treated with the compound co-treated with dorsomorphin co-treated with 4-(5-benzo(1,3)dioxol-5-yl-4-pyridin-2-yl-1H-imidazol-2-yl)benzamide] results in increased expression of COMTD1 mRNA (PMID 27188386)
- [NOG protein co-treated with the compound co-treated with dorsomorphin co-treated with 4-(5-benzo(1,3)dioxol-5-yl-4-pyridin-2-yl-1H-imidazol-2-yl)benzamide] results in increased expression of CORO2A mRNA (PMID 27188386)
- [NOG protein co-treated with the compound co-treated with dorsomorphin co-treated with 4-(5-benzo(1,3)dioxol-5-yl-4-pyridin-2-yl-1H-imidazol-2-yl)benzamide] results in increased expression of COTL1 mRNA (PMID 27188386)
- [NOG protein co-treated with the compound co-treated with dorsomorphin co-treated with 4-(5-benzo(1,3)dioxol-5-yl-4-pyridin-2-yl-1H-imidazol-2-yl)benzamide] results in decreased expression of CPAMD8 mRNA (PMID 27188386)
- [NOG protein co-treated with the compound co-treated with dorsomorphin co-treated with 4-(5-benzo(1,3)dioxol-5-yl-4-pyridin-2-yl-1H-imidazol-2-yl)benzamide] results in increased expression of CPE mRNA (PMID 27188386)
- [NOG protein co-treated with the compound co-treated with dorsomorphin co-treated with 4-(5-benzo(1,3)dioxol-5-yl-4-pyridin-2-yl-1H-imidazol-2-yl)benzamide] results in increased expression of CPEB2 mRNA (PMID 27188386)
- [NOG protein co-treated with the compound co-treated with dorsomorphin co-treated with 4-(5-benzo(1,3)dioxol-5-yl-4-pyridin-2-yl-1H-imidazol-2-yl)benzamide] results in increased expression of CPEB4 mRNA (PMID 27188386)
- [NOG protein co-treated with the compound co-treated with dorsomorphin co-treated with 4-(5-benzo(1,3)dioxol-5-yl-4-pyridin-2-yl-1H-imidazol-2-yl)benzamide] results in increased expression of CPM mRNA (PMID 27188386)
- [NOG protein co-treated with the compound co-treated with dorsomorphin co-treated with 4-(5-benzo(1,3)dioxol-5-yl-4-pyridin-2-yl-1H-imidazol-2-yl)benzamide] results in increased expression of CPNE8 mRNA (PMID 27188386)

Compound: Phenylmercuric Acetate (MeSH D010662)
